2-methyl-6-geranylgeranyl-1,4-benzoquinol (cpd23069) in ModelSEED biochemistry

formula C27H40O2, charge 0, mass 396.0; SMILES CC(C)=CCC/C(C)=C/CC/C(C)=C/CC/C(C)=C/Cc1cc(O)cc(C)c1O; InChIKey DOWCCBNJUZOLRJ-MLAGYPMBSA-N

Synonyms: 2-methyl-6-[(2E,6E,10E)-3,7,11,15-tetramethylhexadeca-2,6,10,14-tetraen-1-yl]benzene-1,4-diol; 6-Geranylgeranyl-2-methylbenzene-1,4-diol; 6-geranylgeranyl-2-methylbenzene-1,4-diol; MGGBQ

KEGG C20737; MetaCyc CPD-11712; ChEBI 75411

Formed in:
- NADPH + delta-Tocopherol => NADP + 7 H+ + 2-methyl-6-geranylgeranyl-1,4-benzoquinol (rxn36794, EC 1.6.5.2)
- NADH + delta-Tocopherol => NAD + 7 H+ + 2-methyl-6-geranylgeranyl-1,4-benzoquinol (rxn36795, EC 1.6.5.2)
- H+ + Geranylgeranyl diphosphate + Homogentisate => CO2 + PPi + 2-methyl-6-geranylgeranyl-1,4-benzoquinol (rxn40446, EC 2.5.1.116)
Consumed in:
- 2-methyl-6-geranylgeranyl-1,4-benzoquinol => delta-Tocotrienol (rxn40371, EC 5.5.1.24)
- S-Adenosyl-L-methionine + 2-methyl-6-geranylgeranyl-1,4-benzoquinol <=> S-Adenosyl-homocysteine + H+ + 6-Geranylgeranyl-2,3-dimethylbenzene-1,4-diol (rxn40447, EC 2.1.1.295)